Pathway: S-adenosyl-L-methionine biosynthesis
Organism: Burkholderia thailandensis (strain ATCC 700388 / DSM 13276 / CCUG 48851 / CIP 106301 / E264)

Class: Amino-acid biosynthesis

Sub-pathway: S-adenosyl-L-methionine from L-methionine
Step 1 of 1: S-adenosylmethionine synthase, gene metK (BTH_I0174), UniProt Q2T267, EC 2.5.1.6
  L-methionine + ATP + H2O = S-adenosyl-L-methionine + phosphate + diphosphate [RHEA:21080]
  Cofactors: Mg(2+), K(+)
  Location: Cytoplasm
  Evidence for the pathway: by sequence model
